Pathway figure: Proposed mechanisms of action of glutamatergic modulators and other putative rapid-acting antidepressants
Paper: Glutamatergic Neurotransmission: Pathway to Developing Novel Rapid-Acting Antidepressant Treatments. Bashkim Kadriu, et al. Int J Neuropsychopharmacol. 2019 Feb;22(2):119-135. PMC6368372, F1
Automatic matches of the figure's words to Homo sapiens gene names (unchecked): LHB, SNAR-E, BDNF, EEF2K, GSK3B, EEF2
Automatic matches of the figure's words to Mus musculus gene names (unchecked): Lhb, Bdnf, Eef2k, ac, Eef2

Caption: Proposed mechanisms of action of glutamatergic modulators and other putative rapid-acting antidepressants. Disinhibition hypothesis: Ketamine and esketamine selectively block N-methyl-D-aspartate receptors (NMDARs). These are expressed on gamma-aminobutyric acid (GABA)-ergic inhibitory interneurons, and their blockade decreases interneuron activity that, in turn, leads to disinhibition of pyramidal neurons and enhanced glutamatergic firing. Glutamate then binds to and activates post-synaptic α-amino-3-hydroxy-5-methyl-4-isoxazolepropionic acid receptors (AMPARs). Inhibition of spontaneous NMDAR-mediated transmission: Alternatively, ketamine may induce rapid brain-derived neurotrophic factor (BDNF) translation in the hippocampus, reduce phosphorylation, and activate eukaryotic elongation factor 2 (eEF2). Ketamine may also preferentially bind to NMDARs and affect neuronal NMDAR-mediating spontaneous excitatory transmission, which at rest keeps eEF2 phosphorylated and inhibits BDNF synaptic translation. De-suppression of BDNF translation then contributes to changes in synaptic plasticity that mediate ketamine’s antidepressant effects. AMPAR activation is also necessary for these effects. Inhibition of extra-synaptic NMDARs: Ketamine selectively blocks extra-synaptic GluN2B-containing NMDARs, which are tonically activated by low levels of ambient glutamate regulated by the excitatory amino acid transporter 2 (EAAT2) located on astrocytes. Inhibition of the extra-synaptic GluN2B-NMDARs de-suppresses mammalian target of rapamycin complex 1 (mTORC1) function, which in turn induces protein synthesis. Blockade of spontaneous NMDAR activation inhibits eEF2 kinase (eEF2K) activity, thus preventing phosphorylation of its eEF2 substrate. This effect subsequently enhances BDNF translation and, ultimately, protein synthesis. Inhibition of lateral habenula (LHb) neurons: In animal models, local neuronal firing in a single brain region known as the lateral habenula (LHb) drives significant depressive-like behaviors. Ketamine decreases burst activity in the LHb by blocking NMDAR-dependent burst activity in the LHb and disinhibiting the downstream activity of midbrain dopaminergic neurons and serotoninergic neurons, which are responsible for activating the reward centers in the brain. Local blockade of NMDARs or low-voltage-sensitive T-type voltage sensitive calcium channels (T-VSCCs) in the LHb sufficed to induce rapid antidepressant effects. The role of ketamine metabolites: (2R,6R)-hydroxynorketamine (HNK) exerts NMDAR inhibition-independent antidepressant actions by activating AMPAR-mediated synaptic potentiation.Other glutamatergic modulators: Metabotropic glutamate receptor (mGluR) 2/3 antagonists are thought to enhance synaptic glutamate levels, thereby boosting AMPAR transmission and firing rates and extracellular monoamine levels. GLYX-13, which has partial agonist properties at NMDARs, is hypothesized to activate mTORC and subsequently induce protein synthesis. GLYX-13 requires AMPA and activity-dependent BDNF release, but unlike ketamine does not produce glutamate bursts. AMPAR activation enhances BDNF release, activates the tropomyosin receptor kinase B (TrkB) receptor, and subsequently promotes protein synthesis by activating the mTORC complex. AC, adenylyl cyclase; cAMP, cyclic adenosine monophosphate; GAD, glutamate decarboxylase; Gαs, G alpha subunits; Gln, glutamine; GLT-1, glutamate transporter 1; Glu, glutamate; GSK-3, glycogen synthase kinase 3; SNARE, soluble N-ethylmaleimide-sensitive factor attachment protein receptor.Adapted with permission from (; ).
